EC 1.14.17.4: aminocyclopropanecarboxylate oxidase (BRENDA) (part 3 of 4)
Reaction: 1-aminocyclopropane-1-carboxylate + ascorbate + O2 = ethylene + cyanide + dehydroascorbate + CO2 + 2 H2O

Protein in Cucurbita maxima: cvs. Ebisu and Miyako; inducible by wounding and ethylene [Hyodo 1993]; studied in [Hu 2007]
Natural substrates and products in Cucurbita maxima: 1-aminocyclopropane-1-carboxylate + ascorbate + O2 -> ethylene + cyanide + dehydroascorbate + CO2 + H2O [Hyodo 1993, Hu 2007]
Substrates and products in Cucurbita maxima: 1-aminocyclopropane-1-carboxylate + L-ascorbate + O2 -> ethylene + cyanide + dehydroascorbate + CO2 + H2O (specific for the substrates) [Hyodo 1993]; 1-aminocyclopropane-1-carboxylate + L-ascorbate + O2 -> ethylene + cyanide + dehydroascorbate + CO2 + H2O (i.e. ACC) [Hyodo 1993]
Cofactors in Cucurbita maxima: ascorbate [Hu 2007]
Metals and ions in Cucurbita maxima: Fe2+ (required) [Hyodo 1993]; Fe2+ (optimal at 0.025 mM) [Hyodo 1993]
Activators (+) in Cucurbita maxima: ascorbate (required) [Hyodo 1993]; ascorbate (optimal at 5-10 mM) [Hyodo 1993]; CO2 (activates) [Hyodo 1993]; ethylene (induction is inhibited by 2,5-norbornadiene) [Hyodo 1993]; ethylene (stimulates, induction, regulation scheme) [Hyodo 1993]; no activation by 2-oxoglutarate [Hyodo 1993]; O2 (required) [Hyodo 1993]; wounding induces the enzyme, which peaks after cutting and then decreases gradually, 2,5-norbornadiene inhibits the induction by wounding. Ethylene, alone or in presence of 2,5-norbornadiene, induces the enzyme, which afterwards decreases gradually [Hu 2007]
Inhibitors (-) in Cucurbita maxima: 1,10-phenanthroline (strong inhibition) [Hyodo 1993]; 8-hydroxyquinoline [Hyodo 1993]; Co2+ [Hyodo 1993]; Cu2+ [Hyodo 1993]; EDTA [Hyodo 1993]; N2 (complete inhibition of enzyme in anaerobic N2-atmosphere, reversible) [Hyodo 1993]; p-chloromercuribenzoate [Hyodo 1993]; p-chloromercuriphenylsulfonate [Hyodo 1993]; Zn2+ [Hyodo 1993]
KM in Cucurbita maxima: 0.175 mM for 1-aminocyclopropane-1-carboxylate (under atmospheric conditions, pH 7.2, 30°C) [Hyodo 1993]
Source tissue in Cucurbita maxima: mesocarp (wounded and incubated before enzyme extraction) [Hyodo 1993]
pH optimum in Cucurbita maxima: 7.2 (assay at) [Hyodo 1993]
Temperature optimum in Cucurbita maxima: 30 °C (assay at) [Hyodo 1993]
Purification in Cucurbita maxima: partial [Hyodo 1993]
Names used in Cucurbita maxima: 1-aminocyclopropane-1-carboxylic acid oxidase [Hu 2007]; ACC oxidase [Hu 2007]

Protein in Arabidopsis thaliana: ACO1 (Q42560) [Datta 2015]; ACO1 (Q9ZUN4), ACO2 (Q41931), At1g12010 (O65378), At1g77330 (Q0WPW4), ACO4 (Q06588) [Houben 2019]
Function in Arabidopsis thaliana: metabolism (glutathione (GSH) plays a fundamental role in plant defense-signaling network. GSH can bind residue CYS63 of AtACO1 protein. Transgenic Arabidopsis thaliana plants with enhanced GSH content exhibit remarkable upregulation of ACS2, ACS6, and ACO1 at transcript as well as protein levels, while they are downregulated in the GSH depleted phytoalexin deficient2-1 (pad2-1) mutant. GSH induced ACS2 and ACS6 transcription in a WRKY33-dependent manner, while ACO1 transcription remained unaffected although the mRNA stability for ACO1 is increased by GSH, the ACO1 protein is a subject for S-glutathionylation, while S-glutathionylation of ACS2 and ACS6 proteins is not detected. Transcriptional regulation of gene ACO1, overview. ACO1 expressin is not significantly altered in a wrky33 mutant. GSH-mediated ACO1 regulation is not due to ascorbate limitation. GSH plays a role in maintaining the mRNA stability for ACO1) [Datta 2015]; homology modeling and docking analysis reveals that ACO1 is S-glutathionylated on residue CYS63 [Datta 2015]; physiological function (transcriptional regulation of gene ACO1, overview) [Datta 2015]; physiological function (rate-limiting step in ethylene production) [Houben 2019]
Expression in Arabidopsis thaliana: down-regulated (transgenic Arabidopsis thaliana phytoalexin deficient2-1 (pad2-1) mutant.plants with depleted GSH content exhibit remarkable downregulation of ACS2, ACS6, and ACO1 at transcript as well as protein levels. The ACO1 gene is remarkably downregulated in pad2-1, a GSH-depleted phytoalexin deficient 2-1 mutant) [Datta 2015]; ascorbate feeding fails to increase ACO1 transcript and protein abundance in the pad2-1 mutant [Datta 2015]; up-regulated (transgenic Arabidopsis thaliana plants with enhanced GSH content exhibit remarkable upregulation of ACS2, ACS6, and ACO1 at transcript as well as protein levels. The ACO1 gene is remarkably upregulated in AtECS1 (plants with enhanced GSH content). Stronger induction of ACS2, ACS6, andACO1 genes is observed in AtECS1 during infection with Bacillus cinerea as well as salt stress, while a weaker induction is observed in pad2-1 mutant) [Datta 2015]
Localisation in Arabidopsis thaliana: protoplast [Datta 2015]
Source tissue in Arabidopsis thaliana: leaf [Datta 2015]
Post-translational modification in Arabidopsis thaliana: the ACO1 protein is a subject for S-glutathionylation, homology modeling and docking analysis reveals that ACO1 is S-glutathionylated on residue CYS63 [Datta 2015]
Subunits in Arabidopsis thaliana: ACO1 structure homology modeling, comparative protein structure modeling, and three-dimensional structure of AtACO1, overview [Datta 2015]
Cloning in Arabidopsis thaliana: gene aco1, quantitative RT-PCR expression analysis, analysis of promoter activity of proACO1 in response to GSH and ethephon feeding, expression profiles of ACO1, overview. The activity of ACO1 promoter is unaffected by GSH feeding, but its activity increases significantly on Eth feeding. GSH enhances the mRNA stability of ACO1 [Datta 2015]
Names used in Arabidopsis thaliana: 1-aminocyclopropane-1-carboxylate oxidase [Datta 2015]; Aco1 [Datta 2015]; AtACO1 [Datta 2015, Houben 2019]; 1-aminocyclopropane-1-carboxylic acid oxidase [Houben 2019]; ACC-oxidase [Houben 2019]; ACO [Houben 2019]; AT1G05010 [Houben 2019]; AT1G12010 [Houben 2019]; AT1G62380 [Houben 2019]; AT1G77330 [Houben 2019]; AT2G19590 [Houben 2019]; AtACO2 [Houben 2019]; AtACO3 [Houben 2019]; AtACO4 [Houben 2019]; AtACO5 [Houben 2019]

Protein in Tulipa gesneriana: aco (Q400P0), aco (Q400U7), aco (Q400U9), aco (Q400V0), aco (Q75QN1) (aco (Q400P0): ACO3; cv. Murasakizuisho, gene ACO3; aco (Q400U7): ACO4; cv. Murasakizuisho, gene ACO4; aco (Q400U9): ACO2; cv. Murasakizuisho, gene ACO2; aco (Q400V0): ACO1; cv. Murasakizuisho, gene ACO1; aco (Q75QN1): ACO5; cv. Murasakizuisho, gene ACO5) [Momonoi 2007]
Natural substrates and products in Tulipa gesneriana: 1-aminocyclopropane-1-carboxylate + ascorbate + O2 -> ethylene + cyanide + dehydroascorbate + CO2 + H2O (last step in the ethylene biosynthetic pathway) [Momonoi 2007]
Substrates and products in Tulipa gesneriana: 1-aminocyclopropane-1-carboxylate + ascorbate + O2 -> ethylene + cyanide + dehydroascorbate + CO2 + H2O [Momonoi 2007]
Cofactors in Tulipa gesneriana: ascorbate [Momonoi 2007]
Source tissue in Tulipa gesneriana: leaf (expression of gene ACO1) [Momonoi 2007]; leaf (expression of gene ACO3) [Momonoi 2007]; leaf (expression of gene ACO5) [Momonoi 2007]; leaf (low expression level of gene ACO2) [Momonoi 2007]; leaf (low expression level of gene ACO4) [Momonoi 2007]; tulip ACO genes are regulated differentially among the vegetative tissues and during flower senescence [Momonoi 2007]; petal (wilting, expression of gene ACO1) [Momonoi 2007]; petal (wilting, expression of gene ACO3) [Momonoi 2007]; petal (wilting, expression of gene ACO5) [Momonoi 2007]; petal (wilting, low expression level of gene ACO2) [Momonoi 2007]; petal (wilting, low expression level of gene ACO4) [Momonoi 2007]; stem (expression of gene ACO1) [Momonoi 2007]; stem (expression of gene ACO3O4) [Momonoi 2007]; stem (expression of gene ACO5) [Momonoi 2007]; stem (low expression level of gene ACO2) [Momonoi 2007]; stem (low expression level of gene ACO4) [Momonoi 2007]
Cloning in Tulipa gesneriana: gene ACO1, differential screening of the petal cDNA library, DNA and amino acid sequence determination and analysis, genetic organization, sequence comparisons, phylogenetic analysis, expression analysis, overview [Momonoi 2007]; gene ACO2, differential screening of the petal cDNA library, DNA and amino acid sequence determination and analysis, genetic organization, sequence comparisons, phylogenetic analysis, expression analysis, overview [Momonoi 2007]; gene ACO3, differential screening of the petal cDNA library, DNA and amino acid sequence determination and analysis, genetic organization, sequence comparisons, phylogenetic analysis, expression analysis, overview [Momonoi 2007]; gene ACO4, differential screening of the petal cDNA library, DNA and amino acid sequence determination and analysis, genetic organization, sequence comparisons, phylogenetic analysis, expression analysis, overview [Momonoi 2007]; gene ACO5, differential screening of the petal cDNA library, DNA and amino acid sequence determination and analysis, genetic organization, sequence comparisons, phylogenetic analysis, expression analysis, overview [Momonoi 2007]
Names used in Tulipa gesneriana: 1-aminocyclopropane-1-carboxylic acid oxidase [Momonoi 2007]; ACC oxidase [Momonoi 2007]; ACO [Momonoi 2007]

Protein in Zea mays: 2 isozymes in roots and leaves; cv. Texas 5855 [Finlayson 1997]; studied in [Gallie 2009, Houben 2019]
Natural substrates and products in Zea mays: 1-aminocyclopropane-1-carboxylate + ascorbate + O2 -> ethylene + cyanide + dehydroascorbate + CO2 + H2O [Finlayson 1997]; 1-aminocyclopropane-1-carboxylic acid + ascorbate + O2 -> ethylene + cyanide + dehydroascorbate + CO2 + H2O [Gallie 2009]
Substrates and products in Zea mays: 1-aminocyclopropane-1-carboxylate + L-ascorbate + O2 -> ethylene + cyanide + dehydroascorbate + CO2 + H2O (i.e. ACC) [Finlayson 1997]
Activators (+) in Zea mays: CO2 (strong activation in leaves, but not in roots) [Finlayson 1997]
Specific activity in Zea mays: activity of 2 isozymes in roots and leaves [Finlayson 1997]
Function in Zea mays: physiological function (rate-limiting step in ethylene production) [Houben 2019]
Source tissue in Zea mays: leaf (leaf-specific isozyme, stimulated by CO2) [Finlayson 1997]; root (primary) [Finlayson 1997]; root (root specific isozyme, not stimulated by CO2) [Finlayson 1997]; metaphloem (companion cells associated with metaphloem sieve elements) [Gallie 2009]; protophloem (protophloem sieve elements) [Gallie 2009]; root [Gallie 2009]; root cap [Gallie 2009]
pH optimum in Zea mays: 2 isozymes, dependent assay conditions [Finlayson 1997]; 7 (assay at) [Finlayson 1997]
Temperature optimum in Zea mays: 30 °C (assay at) [Finlayson 1997]
Names used in Zea mays: 1-aminocyclopropane-1-carboxylic acid oxidase [Gallie 2009, Houben 2019]; ACC oxidase [Gallie 2009]; ACO [Gallie 2009, Houben 2019]; ZmACO [Gallie 2009]; ACC-oxidase [Houben 2019]

Protein in Helianthus annuus: var. Dahlgren 131 [Finlayson 1994]; var. Dahlgren 131; 2 isozymes in roots and leaves [Finlayson 1997]
Natural substrates and products in Helianthus annuus: 1-aminocyclopropane-1-carboxylate + ascorbate + O2 -> ethylene + cyanide + dehydroascorbate + CO2 + H2O [Finlayson 1994, Finlayson 1997]
Substrates and products in Helianthus annuus: 1-aminocyclopropane-1-carboxylate + L-ascorbate + O2 -> ethylene + cyanide + dehydroascorbate + CO2 + H2O (i.e. ACC) [Finlayson 1994, Finlayson 1997]
Metals and ions in Helianthus annuus: Fe2+ (required) [Finlayson 1994]
Activators (+) in Helianthus annuus: ascorbate [Finlayson 1994]; CO2 (influences Km, pH optimum, optimum concentration of ascorbate and 1-aminocyclopropane-1-carboxylate at varying concentrations) [Finlayson 1994]; no activation by 2-oxoglutarate [Finlayson 1994]; O2 (required) [Finlayson 1994]; CO2 (strong activation in leaves, but not in roots) [Finlayson 1997]
KM in Helianthus annuus: kinetics [Finlayson 1994]
Specific activity in Helianthus annuus: activity of 2 isozymes in roots and leaves [Finlayson 1997]
Source tissue in Helianthus annuus: root (seedling) [Finlayson 1994]; seedling (root) [Finlayson 1994]; leaf (leaf-specific isozyme, stimulated by CO2) [Finlayson 1997]; root (root specific isozyme, not stimulated by CO2) [Finlayson 1997]
pH optimum in Helianthus annuus: activity at different pH values is dependent on CO2 concentration [Finlayson 1994]; 7-7.5 [Finlayson 1994]; 2 isozymes, dependent assay conditions [Finlayson 1997]; 7 (assay at) [Finlayson 1997]
Temperature optimum in Helianthus annuus: 30-35 °C [Finlayson 1994]; 30 °C (assay at) [Finlayson 1997]

Protein in Carica papaya: cv. Maradol, gene ACCO-1 [Lopez-Gomez 2009]; ACO1 (Q5WM32), ACO2 (Q8W2D6) [Sekeli 2014]
Natural substrates and products in Carica papaya: 1-aminocyclopropane-1-carboxylate + ascorbate + O2 -> ethylene + cyanide + dehydroascorbate + CO2 + H2O (ethylene regulates fruit ripening by regulating the expression of specific genes, especially in climacteric fruits) [Lopez-Gomez 2009]; 1-aminocyclopropane-1-carboxylate + ascorbate + O2 -> ethylene + cyanide + dehydroascorbate + CO2 + 2 H2O [Sekeli 2014]
Substrates and products in Carica papaya: 1-aminocyclopropane-1-carboxylate + ascorbate + O2 -> ethylene + cyanide + dehydroascorbate + CO2 + H2O [Lopez-Gomez 2009]
Cofactors in Carica papaya: ascorbate [Lopez-Gomez 2009, Sekeli 2014]
Function in Carica papaya: malfunction (enzyme knockout by RNA interference of 1-aminocyclopropane-1-carboxylic acid oxidase (ACO1 and ACO2) genes expression prolongs the shelf life of papaya fruits, overview) [Sekeli 2014]
Source tissue in Carica papaya: fruit (climacteric fruit) [Lopez-Gomez 2009]; fruit [Sekeli 2014]; seedling [Sekeli 2014]
Variants in Carica papaya: enzyme suppression leads to reduction in ethylene and CO2 production in transgenic fruits, which do not show an altered growth phenotype but no climacteric phenotype compared to the wild-type plants, overview [Lopez-Gomez 2009]; isozyme ACO1 knockout by expression of specific RNAi in calli via Agrobacterium tumefaciens strain LBA 4404 transformation method and regeneration of transgenic plants [Sekeli 2014]; isozyme ACO2 knockout by expression of specific RNAi in calli via Agrobacterium tumefaciens strain LBA 4404 transformation method and regeneration of transgenic plants [Sekeli 2014]
Cloning in Carica papaya: gene ACCO-1, DNA and amino acid sequence determination and analysis [Lopez-Gomez 2009]; gene ACO1, DNA and amino acid sequence determination and analysis, sequence comparison [Sekeli 2014]; gene ACO2, DNA and amino acid sequence determination and analysis, sequence comparison [Sekeli 2014]
Names used in Carica papaya: ACC oxidase [Lopez-Gomez 2009]; 1-aminocyclopropane-1-carboxylic acid oxidase [Sekeli 2014]; ACC oxidase 1 [Sekeli 2014]; ACC oxidase 2 [Sekeli 2014]; Aco1 [Sekeli 2014]; Aco2 [Sekeli 2014]

Protein in Dianthus caryophyllus: gene ACO-1, climacteric plant [Yangkhamman 2007]; ACO (P31528) [Kosugi 2014]
Natural substrates and products in Dianthus caryophyllus: 1-aminocyclopropane-1-carboxylate + ascorbate + O2 -> ethylene + cyanide + dehydroascorbate + CO2 + H2O [Yangkhamman 2007]; 1-aminocyclopropane-1-carboxylate + ascorbate + O2 -> ethylene + cyanide + dehydroascorbate + CO2 + 2 H2O [Kosugi 2014]
Cofactors in Dianthus caryophyllus: ascorbate [Yangkhamman 2007, Kosugi 2014]
Inhibitors (-) in Dianthus caryophyllus: the enzyme is partially suppressed in petals and completely in gynoecia at 32°C, but expressed at 34°C, the ACO expression rate decreases gradually after cutting, overview [Yangkhamman 2007]; 2-aminoisobutyric acid (22.5% inhibition at 10 mM) [Kosugi 2014]; 2-aminooxyisobutyric acid (inhibits the in vitro activities of both 1-aminocyclopropane-1-carboxylate (ACC) synthase and ACC oxidase in ethylene biosynthetic pathway, 16.3% inhibition of recombinnat enzyme at 10 mM) [Kosugi 2014]
Function in Dianthus caryophyllus: metabolism (the enzyme catalyzes the terminal step in ethylene biosynthesis) [Kosugi 2014]
Source tissue in Dianthus caryophyllus: flower [Yangkhamman 2007, Kosugi 2014]; gynoecium (ACO-1 expression analysis in cut flowers, activity during climateric development, overview) [Yangkhamman 2007]; comparison of enzyme expression and activity in fresh and cut, vase-lived flowers, the ACO expression rate decreases gradually after cutting, overview [Yangkhamman 2007]; petal (ACO-1 expression analysis in cut flowers, activity during climateric development, overview) [Yangkhamman 2007]
pH optimum in Dianthus caryophyllus: 7.4 (assay at) [Yangkhamman 2007]
Temperature optimum in Dianthus caryophyllus: 30 °C (assay at) [Yangkhamman 2007]
Temperature range in Dianthus caryophyllus: the enzyme is partially suppressed in petals and completely in gynoecia at 32°C, but expressed at 34°C [Yangkhamman 2007]
Cloning in Dianthus caryophyllus: gene ACO-1, expression analysis in gynoecia and petals from three carnation flowers [Yangkhamman 2007]; recombinant expression in Escherichia coli [Kosugi 2014]
Application in Dianthus caryophyllus: potential of 2-aminooxyisobutyric acid as a preservative for carnations and other ornamentals, in which ethylene plays a key role in the induction of senescence, by inhibition of 1-aminocyclopropane-1-carboxylate oxidase. 2-aminooxyisobutyric acid at 1 mM causes 91.5% reduction of maximum ethylene production rate as compared to the control in cut Excerea carnation flowers undergoing senescence, thereby lengthening their vase life to 7 d from 3 d of the control flowers. The compound also extends significantly the vase life of cut flowers of Pax carnation, and tends to do so in Primero Mango carnation. Suppression of flower senescence, overview [Kosugi 2014]
Names used in Dianthus caryophyllus: ACC oxidase [Yangkhamman 2007, Kosugi 2014]; ACO [Yangkhamman 2007]

Protein in Vigna radiata: 2 isozymes, encoded by 2 genes: ACO1 and ACO2 [Yu 1998]; studied in [Pirrung 1999]
Reaction and mechanism in Vigna radiata: 1-aminocyclopropane-1-carboxylate + ascorbate + O2 = ethene + cyanide + dehydroascorbate + CO2 + 2 H2O (catalytic mechanism) [Pirrung 1999]
Natural substrates and products in Vigna radiata: 1-aminocyclopropane-1-carboxylate + ascorbate + O2 -> ethylene + cyanide + dehydroascorbate + CO2 + H2O [Yu 1998]; 1-aminocyclopropane-1-carboxylate + ascorbate + O2 -> ethylene + cyanide + dehydroascorbate + CO2 + H2O (biosynthesis of plant signalling molecule ethylene) [Pirrung 1999]
Substrates and products in Vigna radiata: 1-aminocyclopropane-1-carboxylate + L-ascorbate + O2 -> ethylene + cyanide + dehydroascorbate + CO2 + H2O (i.e. ACC) [Yu 1998, Pirrung 1999]; 1-amino-2-ethylcyclopropane-1-carboxylate + L-ascorbate + O2 -> 1-butene + cyanide + dehydroascorbate + CO2 + H2O (stereoselectivity) [Pirrung 1999]; 1-amino-2-ethylcyclopropane-1-carboxylate + L-ascorbate + O2 -> 1-butene + cyanide + dehydroascorbate + CO2 + H2O (i.e. allo-coronamic acid) [Pirrung 1999]; 1-amino-2-methylcyclopropane-1-carboxylate + L-ascorbate + O2 -> ? (stereoselectivity) [Pirrung 1999]; 1-amino-2-methylcyclopropane-1-carboxylate + L-ascorbate + O2 -> ? (prefers mixture of 1R,2S-amino-2-methylcyclopropane-1-carboxylate) [Pirrung 1999]; 1-aminocyclopropane-1-carboxylate + L-ascorbate + O2 -> ethylene + cyanide + dehydroascorbate + CO2 + H2O (stereoselectivity) [Pirrung 1999]
Metals and ions in Vigna radiata: Fe2+ [Pirrung 1999]
Activators (+) in Vigna radiata: indole acetic acid (0.1 mM, increases level of ACO2 transcript in vivo, not ACO1) [Yu 1998]; LiCl (1 mM, increases level of ACO2 transcript in vivo, not ACO1) [Yu 1998]; CO2 [Pirrung 1999]
Inhibitors (-) in Vigna radiata: cyclopropyl-1-aminocyclopropane-1-carboxylate (mechanism-based suicide activator) [Pirrung 1999]
Source tissue in Vigna radiata: hypocotyl (etiolated) [Yu 1998]; hypocotyl (isozyme ACO2 level is decreased by wounding) [Yu 1998]; hypocotyl (isozymes ACO1 and ACO2, transcripts accumulate constitutively) [Yu 1998]
Names used in Vigna radiata: ACO [Yu 1998]

Protein in Trifolium repens: expression in Escherichia coli, GST-fusion protein [Scott 2003]; studied in [Chen 2006]; ACO2 (Q9XER3) (genotype 10 F, cv. Grasslands Challenge) [Dorling 2011]
Source tissue in Trifolium repens: axillary bud (highest expression in ontological younger tissue) [Chen 2006]; expression throughout all tissue types and at all ontological stages [Chen 2006]; highest expression in ontological older tissue [Chen 2006]; stolon tip (highest expression in ontological younger tissue) [Chen 2006]
Subunits in Trifolium repens: x * 35000, x * 40000, SDS-PAGE of accumulating recombinant fusion protein [Scott 2003]
Molecular weight in Trifolium repens: 35000 Da (x * 35000, x * 40000, SDS-PAGE of accumulating recombinant fusion protein) [Scott 2003]; 40000 Da (x * 35000, x * 40000, SDS-PAGE of accumulating recombinant fusion protein) [Scott 2003]
Cloning in Trifolium repens: GST-tagged version expressed in Escherichia coli BL21 [Dorling 2011]
Purification in Trifolium repens: recombinant GST-fusion protein [Scott 2003]; glutathione-Sepharose chromatography, anion-exchange chromatography [Dorling 2011]
Names used in Trifolium repens: 1-aminocyclopropane-1-carboxylate oxidase [Chen 2006, Dorling 2011]; TR-ACO1p [Chen 2006]; TR-ACO2p [Chen 2006]; TR-ACO3p [Chen 2006]; TR-ACO4p [Chen 2006]

Protein in Actinidia deliciosa: ACO (P31237) (kiwi) [Lay 1996]
Natural substrates and products in Actinidia deliciosa: 1-aminocyclopropane-1-carboxylate + ascorbate + O2 -> ethylene + cyanide + dehydroascorbate + CO2 + H2O [Lay 1996]
Substrates and products in Actinidia deliciosa: 1-aminocyclopropane-1-carboxylate + L-ascorbate + O2 -> ethylene + cyanide + dehydroascorbate + CO2 + H2O (i.e. ACC) [Lay 1996]
Specific activity in Actinidia deliciosa: 0.073 µmol/min/mg (purified recombinant mutant K172C) [Lay 1996]; 0.1 µmol/min/mg (purified recombinant mutant K172A) [Lay 1996]; 0.11 µmol/min/mg (purified recombinant mutant G137P) [Lay 1996]; 0.16 µmol/min/mg (purified recombinant wild-type enzyme) [Lay 1996]
Source tissue in Actinidia deliciosa: fruit [Lay 1996]
Variants in Actinidia deliciosa: D179E (site-directed mutagenesis, 1% activity compared to the recombinant wild-type enzyme) [Lay 1996]; G137P (site-directed mutagenesis, 98% activity compared to the recombinant wild-type enzyme) [Lay 1996]; H177Q (site-directed mutagenesis, 1% activity compared to the recombinant wild-type enzyme) [Lay 1996]; K158A (site-directed mutagenesis, 1% activity compared to the recombinant wild-type enzyme) [Lay 1996]; K158C (site-directed mutagenesis, 1% activity compared to the recombinant wild-type enzyme) [Lay 1996]; K172A (site-directed mutagenesis, 85% activity compared to the recombinant wild-type enzyme) [Lay 1996]; K172C (site-directed mutagenesis, 64% activity compared to the recombinant wild-type enzyme) [Lay 1996]
Cloning in Actinidia deliciosa: expression of wild-type and mutants in Escherichia coli [Lay 1996]
Purification in Actinidia deliciosa: recombinant wild-type enzyme and mutants from Escherichia coli [Lay 1996]

Protein in Agaricus bisporus: H9ZYN5 [Meng 2014]
Natural substrates and products in Agaricus bisporus: 1-aminocyclopropane-1-carboxylate + ascorbate + O2 -> ethylene + cyanide + dehydroascorbate + CO2 + 2 H2O [Meng 2014]
Cofactors in Agaricus bisporus: the enzyme does not require ascorbate [Meng 2014]
Metals and ions in Agaricus bisporus: Fe2+ (in the absence of Fe2+, the activity is 2.4fold lower than that in the steady-state reaction when 0.0025 mM Fe2+ is added (maximum activity at 0.01 mM Fe2+)) [Meng 2014]
Activators (+) in Agaricus bisporus: bicarbonate (the enzyme is completely dependent on bicarbonate) [Meng 2014]
KM in Agaricus bisporus: 0.25 mM for 1-aminocyclopropane-1-carboxylate (at pH and °C) [Meng 2014]
Source tissue in Agaricus bisporus: fruit body [Meng 2014]
Variants in Agaricus bisporus: G289S (the enzyme activity of the mutant is 3times as high as that of the wild type enzyme) [Meng 2014]; H216D (the mutant shows 76% of wild type activity) [Meng 2014]; H216D/D218E (the mutant shows 78% of wild type activity) [Meng 2014]; H216D/D218E/H273Q (the mutant does not completely lose catalytic activity) [Meng 2014]; H273Q (the mutant shows 62% of wild type activity) [Meng 2014]; R287G (the activity of the mutant is remarkably decreased to nearly 40% compared to the wild type enzyme) [Meng 2014]
Cloning in Agaricus bisporus: expressed in Escherichia coli BL21(DE3) cells [Meng 2014]
Names used in Agaricus bisporus: 1-aminocyclopropane-1-carboxylic acid oxidase [Meng 2014]; ACC oxidase [Meng 2014]; ACO [Meng 2014]

Protein in Brassica oleracea: L. var. italica cv. Triathalon [Gapper 2005]; L. var. italica doubled-haploid line GDDH33 [Higgins 2006]; Q43404 (ACO1; broccoli or wild cabbage, genes ACO1 and ACO2) [Huang 2007]
Natural substrates and products in Brassica oleracea: 1-aminocyclopropane-1-carboxylate + ascorbate + O2 -> ethylene + cyanide + dehydroascorbate + CO2 + H2O [Huang 2007]
Cofactors in Brassica oleracea: ascorbate [Huang 2007]
Specific activity in Brassica oleracea: ethylene production in shoots of transgenic Petunia plants expressing broccoli ACO1 and longevity of cut flowers, overview [Huang 2007]
Source tissue in Brassica oleracea: floret (genes ACO1 and ACO2 are expressed after harvest) [Huang 2007]
Variants in Brassica oleracea: antisense expression of the enzyme in Petunia x hybrida leads to delayed flower senescence and reduced ethylene production in transgenic shoots, overview [Huang 2007]
Cloning in Brassica oleracea: gene ACO1, antisense expression in Petunia x hybrida using the Agrobacterium tumefaciens strain LBA4404 transfection method [Huang 2007]
Application in Brassica oleracea: agriculture (plants transformed with an 1-aminocyclopropane-1-carboxylate oxidase antisense constructs show reduced ethylene production and a delayed senescence) [Gapper 2005]; agriculture (plants transformed with 1-aminocyclopropane-1-carboxylate oxidase 1 and 2 antisense constructs show a significantly reduced post-harvest ethylene production) [Higgins 2006]
Names used in Brassica oleracea: 1-aminocyclopropane-1-carboxylate oxidase [Gapper 2005, Higgins 2006]; ACO [Gapper 2005, Huang 2007]; ACC oxidase 1 [Higgins 2006]; ACC oxidase 2 [Higgins 2006]; ACC oxidase [Huang 2007]

Protein in Nicotiana suaveolens: ACCO (Q069K4) [Roeder 2009]
Natural substrates and products in Nicotiana suaveolens: 1-aminocyclopropane-1-carboxylic acid + ascorbate + O2 -> ethylene + cyanide + dehydroascorbate + CO2 + H2O [Roeder 2009]
Source tissue in Nicotiana suaveolens: flower [Roeder 2009]; leaf (relative RNA transcript level 5%) [Roeder 2009]; petal (petal lobe, relative RNA transcript level 100%, petal tube, relative RNA transcript level 30%) [Roeder 2009]; root (relative RNA transcript level 10%) [Roeder 2009]; sepal (relative RNA transcript level 8%) [Roeder 2009]; stamen (relative RNA transcript level 10%) [Roeder 2009]; stem (relative RNA transcript level 30%) [Roeder 2009]; stigma (stigma/stylus, relative RNA transcript level 25%) [Roeder 2009]
Cloning in Nicotiana suaveolens: a cDNA library is constructed [Roeder 2009]
Names used in Nicotiana suaveolens: 1-aminocyclopropane-1-carboxylic acid oxidase [Roeder 2009]; ACC oxidase [Roeder 2009]; NsACO [Roeder 2009]

References:
[Hyodo 1993] Hyodo, H.; Hashimoto, C.; Morozumi, S.; Hu, W.; Tanaka, K. Characterization and induction of the activity of 1-aminocyclopropane-1-carboxylate oxidase in the wounded mesocarp tissue of Cucurbita maxima (1993), Plant Cell Physiol., 34, 667-671.
[Finlayson 1994] Finlayson, S.A.; Reid, D.M. Influence of CO2 on ACC oxidase activity from roots of sunflower (Helianthus annuus) seedlings (1994), Phytochemistry, 35, 847-851.
[Lay 1996] Lay, V.J.; Prescott, A.G.; Thomas, P.G.; John, P. Heterologous expression and site-directed mutagenesis of the 1-aminocyclopropane-1-carboxylate oxidase from kiwi fruit (1996), Eur. J. Biochem., 242, 228-234.
[Finlayson 1997] Finlayson, S.A.; Reid, D.M.; Morgan, P.W. Root and leaf specific ACC oxidase activity in corn and sunflower seedlings (1997), Phytochemistry, 45, 869-877.
[Yu 1998] Yu, S.J.; Kim, S.; Lee, J.S.; Lee, D.H. Differential accumulation of transcripts for ACC synthase and ACC oxidase homologs in etiolated mung bean hypocotyls in response to various stimuli (1998), Mol. Cells, 8, 350-358.
[Pirrung 1999] Pirrung, M.C. Ethylene biosynthesis from 1-aminocyclopropanecarboxylic acid (1999), Acc. Chem. Res., 32, 711-718.
[Scott 2003] Scott, R.W.; McManus, M.T. Cloning of the full-length ACC oxidase isoform TR-ACO1 from white clover and expression as a recombinant protein (2003), NATO Sci. Ser. Ser. I, 349, 76-77.
[Gapper 2005] Gapper, N.E.; Coupe, S.A.; McKenzie, M.J.; Scott, R.W.; Christey, M.C.; Lill, R.E.; McManus, M.T.; Jameson, P.E. Senescence-associated down-regulation of 1-aminocyclopropane-1-carboxylate (ACC) oxidase delays harvest-induced senescence in broccoli (2005), Funct. Plant Biol., 32, 891-901.
[Higgins 2006] Higgins, J.D.; Newbury, H.J.; Barbara, D.J.; Muthumeenakshi, S.; Puddephat, I.J. The Production of Marker-Free Genetically Engineered Broccoli with Sense and Antisense ACC synthase 1 and ACC oxidases 1 and 2 to Extend Shelf-Life (2006), Mol. Breed., 17, 7-20.
[Chen 2006] Chen, B.C.; McManus, M.T. Expression of 1-aminocyclopropane-1-carboxylate (ACC) oxidase genes during the development of vegetative tissues in white clover (Trifolium repens L.) is regulated by ontological cues (2006), Plant Mol. Biol., 60, 451-467.
[Yangkhamman 2007] Yangkhamman, P.; Tanase, K.; Ichimura, K.; Fukai, S. Depression of enzyme activities and gene expression of ACC synthase and ACC oxidase in cut carnation flowers under high-temperature conditions (2007), Plant Growth Regul., 53, 155-162.
[Hu 2007] Hu, W.Z.; Jiang, A.L.; Qi, H.P.; Pang, K. Changes in wound-induced ethylene production and ACC oxidase in fresh-cut squash (2007), Acta Hortic., 746, 357-361.
[Momonoi 2007] Momonoi, K.; Shoji, K.; Yoshida, K. Cloning and characterization of ACC oxidase genes from tulip (2007), Plant Biotechnol., 24, 241-246.
[Huang 2007] Huang, L.; Lai, U.; Yang, S.; Chu, M.; Kuo, C.; Tsai, M.; Sun, C. Delayed flower senescence of Petunia hybrida plants transformed with antisense broccoli ACC synthase and ACC oxidase genes (2007), Postharvest Biol. Technol., 46, 47-53.
[Lopez-Gomez 2009] Lopez-Gomez, R.; Cabrera-Ponce, J.L.; Saucedo-Arias, L.J.; Carreto-Montoya, L.; Villanueva-Arce, R.; Diaz-Perez, J.C.; Gomez-Lim, M.A.; Herrera-Estrella, L. Ripening in papaya fruit is altered by ACC oxidase cosuppression (2009), Transgenic Res., 18, 89-97.
[Gallie 2009] Gallie, D.R.; Geisler-Lee, J.; Chen, J.; Jolley, B. Tissue-specific expression of the ethylene biosynthetic machinery regulates root growth in maize (2009), Plant Mol. Biol., 69, 195-211.
[Roeder 2009] Roeder, S.; Dreschler, K.; Wirtz, M.; Cristescu, S.M.; van Harren, F.J.; Hell, R.; Piechulla, B. SAM levels, gene expression of SAM synthetase, methionine synthase and ACC oxidase, and ethylene emission from N. suaveolens flowers (2009), Plant Mol. Biol., 70, 535-546.
[Dorling 2011] Dorling, S.J.; Leung, S.; Anderson, C.W.; Albert, N.W.; McManus, M.T. Changes in 1-aminocyclopropane-1-carboxlate (ACC) oxidase expression and enzyme activity in response to excess manganese in white clover (Trifolium repens L.) (2011), Plant Physiol. Biochem., 49, 1013-1019.
[Meng 2014] Meng, D.; Shen, L.; Yang, R.; Zhang, X.; Sheng, J. Identification and active site analysis of the 1-aminocyclopropane-1-carboxylic acid oxidase catalysing the synthesis of ethylene in Agaricus bisporus (2014), Biochim. Biophys. Acta, 1840, 120-128.
[Kosugi 2014] Kosugi, Y.; Matsuoka, A.; Higashi, A.; Toyohara, N.; Satoh, S. 2-Aminooxyisobutyric acid inhibits the in vitro activities of both 1-aminocyclopropane-1-carboxylate (ACC) synthase and ACC oxidase in ethylene biosynthetic pathway and prolongs vase life of cut carnation flowers (2014), J. Plant Biol., 57, 218-224 .
[Sekeli 2014] Sekeli, R.; Abdullah, J.; Namasivayam, P.; Muda, P.; Bakar, U.; Yeong, W.; Pillai, V. RNA interference of 1-aminocyclopropane-1-carboxylic acid oxidase (ACO1 and ACO2) genes expression prolongs the shelf life of eksotika (Carica papaya L.) papaya fruit (2014), Molecules, 19, 8350-8362 .
[Datta 2015] Datta, R.; Kumar, D.; Sultana, A.; Hazra, S.; Bhattacharyya, D.; Chattopadhyay, S. Glutathione regulates 1-aminocyclopropane-1-carboxylate synthase transcription via WRKY33 and 1-aminocyclopropane-1-carboxylate oxidase by modulating messenger RNA stability to induce ethylene synthesis during stress (2015), Plant Physiol., 169, 2963-2981 .
[Houben 2019] Houben, M.; Van de Poel, B. 1-Aminocyclopropane-1-carboxylic acid oxidase (ACO) the enzyme that makes the plant hormone ethylene (2019), Front. Plant Sci., 10, 695.